EC 3.1.3.8: 3-phytase (BRENDA) (part 15 of 16)
Reaction: myo-inositol hexakisphosphate + H2O = 1D-myo-inositol 1,2,4,5,6-pentakisphosphate + phosphate

Yu, P.; Wang, X.T.; Liu, J.W. Purification and characterization of a novel cold-adapted phytase from Rhodotorula mucilaginosa strain JMUY14 isolated from Antarctic (2015), J. Basic Microbiol., 55, 1029-1039 .
Organisms: Rhodotorula mucilaginosa, Rhodotorula mucilaginosa JMUY14
Protein: isolated from Antarctic deep-sea sediment [Rhodotorula mucilaginosa, Rhodotorula mucilaginosa JMUY14]
Natural substrates and products: myo-inositol hexakisphosphate + H2O -> 1D-myo-inositol pentakisphosphate + phosphate (phosphate cleavage position is not determined, cf. EC 3.1.3.8 and 3.1.3.26) [Rhodotorula mucilaginosa, Rhodotorula mucilaginosa JMUY14]
Substrates and products: color reagents, containing 33.3% v/v nitric acid, 10% w/v ammonium molybdate, and 0.24% w/v ammonium vanadate v/v in a 2:1:1 ratio, for stop of enzyme reaction and product determination [Rhodotorula mucilaginosa, Rhodotorula mucilaginosa JMUY14]; myo-inositol hexakisphosphate + H2O -> 1D-myo-inositol pentakisphosphate + phosphate (substrate is sodium phytate or calcium phytate, phosphate cleavage position is not determined, cf. EC 3.1.3.8 and 3.1.3.26) [Rhodotorula mucilaginosa]
Metals and ions: Ca2+ (activates) [Rhodotorula mucilaginosa]; Fe2+ (activates) [Rhodotorula mucilaginosa]; Fe3+ (activates) [Rhodotorula mucilaginosa]; K+ (activates) [Rhodotorula mucilaginosa]; Mg2+ (activates) [Rhodotorula mucilaginosa]; Na+ (activates) [Rhodotorula mucilaginosa]
Activators (+): EDTA [Rhodotorula mucilaginosa]; EGTA [Rhodotorula mucilaginosa]
Inhibitors (-): Ag+ [Rhodotorula mucilaginosa]; Cu2+ [Rhodotorula mucilaginosa]; Mn2+ [Rhodotorula mucilaginosa]; the enzyme shows strong protease resistance, after being incubated with 0.1 mg/ml of pepsin and trypsin at 37°C for 1 h, the residual activity is 92.2% and 75.6%, respectively [Rhodotorula mucilaginosa]; phenylglyoxal hydrate [Rhodotorula mucilaginosa]; PMSF [Rhodotorula mucilaginosa]; SDS [Rhodotorula mucilaginosa]; Zn2+ [Rhodotorula mucilaginosa]
KM: Lineweaver-Burk plots [Rhodotorula mucilaginosa]; 0.247 mM for myo-inositol hexakisphosphate (pH 5.0, 37°C) [Rhodotorula mucilaginosa]
Specific activity: 36.26 µmol/min/mg (crude enzyme, pH 5.0, 37°C) [Rhodotorula mucilaginosa]
Localisation: extracellular (the enzyme is secreted) [Rhodotorula mucilaginosa]
Source tissue: cell culture (fermentation is optimized by a response surface methodology based on the Box-Behnken design, production leads to maximum activity of phytase of 205.45 U/ml) [Rhodotorula mucilaginosa]
Subunits: x * 63000, about, sequence calculation [Rhodotorula mucilaginosa]
pH optimum: 5 [Rhodotorula mucilaginosa]
pH range: 3-5.5 (optimum pH 5.0, over 80% of maximal activity at pH 3.0-5.5, dramatical loss of activity above pH 5.5) [Rhodotorula mucilaginosa]
Temperature optimum: 50 °C [Rhodotorula mucilaginosa]
Temperature range: a cold-adapted phytase [Rhodotorula mucilaginosa]; 25-55 °C (over 50% of maximal activity within this range, maximal activity at 50°C, inactive at 60°C) [Rhodotorula mucilaginosa]
pI: 4.33 (sequence calculation) [Rhodotorula mucilaginosa]
pH stability: 3-7 (purified native enzyme is quite stable in this range) [Rhodotorula mucilaginosa]
Thermal stability: 50-75 °C (the purified phytase retains 73.6% of its activity after being incubated at 50°C for 10 min, while its activity is quickly lost after incubation at 65°C or 70°C for 10 min) [Rhodotorula mucilaginosa]
Cloning: phylogenetic tree [Rhodotorula mucilaginosa]
Purification: native extracellular enzyme 15.2fold by ammonium sulfate fractionation, anion and cation exchange chromatography, and gel filtration, to homogeneity [Rhodotorula mucilaginosa]
Application: agriculture (supplementation of phytases into the monogastric animals feed can reduce the phosphorus excretion and result in improved availability of trace elements, minerals, amino acids, and energy. The enzyme has great potential for feed applications, especially in aquaculture) [Rhodotorula mucilaginosa]; nutrition (due to its specific enzymatic activity, phytase is considered a green feed additive, which can effectively improve the availability of phytate-P and, simultaneously, eliminate the anti-nutritional function of phytate, resulting in a lower production cost and improved environmental protection) [Rhodotorula mucilaginosa]
Names used: cf. EC 3.1.3.26 [Rhodotorula mucilaginosa]; myo-inositol hexakisphosphate phosphohydrolase [Rhodotorula mucilaginosa]

Boukhris, I.; Farhat-Khemakhem, A.; Bouchaala, K.; Virolle, M.J.; Chouayekh, H. Cloning and characterization of the first actinomycete beta-propeller phytase from Streptomyces sp. US42 (2016), J. Basic Microbiol., 56, 1080-1089 .
Organisms: Streptomyces sp., Streptomyces sp. US42
Protein: A0A0F7VP60 (isolated from Tunisian soils) [Streptomyces sp., Streptomyces sp. US42]
Natural substrates and products: myo-inositol hexakisphosphate + H2O -> 1D-myo-inositol 1,2,4,5,6-pentakisphosphate + phosphate [Streptomyces sp., Streptomyces sp. US42]
Metals and ions: Ca2+ (the activity is calcium-dependent, best at 1 mM. Four Ca2+ ions bind to the active Ca2+ binding sites (C3, C5, C6, C7) and create an ideal conformation and charge distribution for the substrate) [Streptomyces sp.]
Inhibitors (-): enzyme PHYUS42 exhibits high stability after incubation at 37°C for 1 h in the presence of bovine bile and digestive proteases like pepsin, trypsin, and chymotrypsin. PHY US42 maintains 90% of its activity after incubation for 1 h in the presence of 0.5% bovine bile [Streptomyces sp.]
KM: 1.073 mM for myo-inositol hexakisphosphate (pH 7.0, 65°C) [Streptomyces sp.]
kcat: 3 s-1 for myo-inositol hexakisphosphate (pH 7.0, 65°C) [Streptomyces sp.]
kcat/KM: 2.8 mM-1 s-1 for myo-inositol hexakisphosphate (pH 7.0, 65°C) [Streptomyces sp.]
Specific activity: 2.1 µmol/min/mg (partially purified enzyme, pH 7.0, 65°C) [Streptomyces sp.]
Function: evolution (molecular modeling of PHY US42 indicates that this phytase belongs to the group of beta-propeller phytases that are usually calcium-dependent) [Streptomyces sp.]; amino acid sequence analysis and homology structure modeling [Streptomyces sp.]
Localisation: extracellular [Streptomyces sp.]
Subunits: x * 45795, sequence calcualtion, x * 48000, SDS-PAGE [Streptomyces sp.]
pH optimum: 7-8 [Streptomyces sp.]
pH range: 6-9 (activity range, inactive below and above, profile overview) [Streptomyces sp.]
Temperature optimum: 65 °C [Streptomyces sp.]
Temperature range: 35-80 °C (activity range, profile overview) [Streptomyces sp.]
pH stability: 5-10 (completely stable at) [Streptomyces sp.]
Thermal stability: the temperature stability is increased by Ca2+ [Streptomyces sp.]; 75 °C (enzyme PHY US42 maintains 80% activity after 10 min in the presence of 5 mM CaCl2, whereas in the absence of calcium, PHY US42 activity is completely abolished after 2 min of incubation) [Streptomyces sp.]
Cloning: gene phy, DNA and amino acid sequence determination and analysis, sequence comparisons [Streptomyces sp.]
Purification: native enzyme from cell culture medium 4.2fold by ammonium sulfate frcationation and dialysis [Streptomyces sp.]
Application: agriculture (enzyme PHY US42 can be used as feed additive in combination with an acid phytase for monogastric animals) [Streptomyces sp.]
Names used: beta-propeller phytase [Streptomyces sp.]; Phy [Streptomyces sp.]; PHY US42 [Streptomyces sp.]

Kim, B.H.; Lee, J.Y.; Lee, P.C. Purification, sequencing and evaluation of a divergent phytase from Penicillium oxalicum KCTC6440 (2015), J. Gen. Appl. Microbiol., 61, 117-123 .
Organisms: Penicillium oxalicum, Penicillium oxalicum KCTC6440
Protein: D9I0I9 [Penicillium oxalicum, Penicillium oxalicum KCTC6440]
Natural substrates and products: myo-inositol hexakisphosphate + H2O -> 1D-myo-inositol pentakisphosphate + phosphate (phosphate cleavage position is not determined, cf. EC 3.1.3.8 and 3.1.3.26) [Penicillium oxalicum, Penicillium oxalicum KCTC6440]
Substrates and products: enzyme PhyA efficiently releases phosphate from feedstuffs such as soybean, rich bran, and corn meal. The enzyme shows significant substrate specificity for phytate and only low activity with 4-nitrophenyl phosphate, diphosphate, 2-naphthyl phosphate, alpha-glyceryl phosphate, beta-glycerylphosphate, glucose 1-phosphate, fructose 1-phosphate, fructose 6-phosphate, AMP, ADP, and ATP [Penicillium oxalicum, Penicillium oxalicum KCTC6440]; myo-inositol hexakisphosphate + H2O -> 1D-myo-inositol pentakisphosphate + phosphate (phosphate cleavage position is not determined, cf. EC 3.1.3.8 and 3.1.3.26, substrate is sodium phytate) [Penicillium oxalicum]
Inhibitors (-): Al3+ [Penicillium oxalicum]; Ba2+ [Penicillium oxalicum]; Ca2+ [Penicillium oxalicum]; Cd2+ [Penicillium oxalicum]; Co2+ [Penicillium oxalicum]; Cu2+ [Penicillium oxalicum]; EDTA [Penicillium oxalicum]; Li+ [Penicillium oxalicum]; Mg2+ [Penicillium oxalicum]; Mn2+ [Penicillium oxalicum]; poor inhibition by Co2+ and Al3+ at 5 mM [Penicillium oxalicum]; Zn2+ [Penicillium oxalicum]
KM: Michaelis-Menten kinetics and Lineweaver-Burk plots [Penicillium oxalicum]; 0.48-0.545 mM for myo-inositol hexakisphosphate (pH 5.5, 55°C, sodium phytate) [Penicillium oxalicum]
Specific activity: 447.5 µmol/min/mg (purified native enzyme, pH 5.5, 55°C) [Penicillium oxalicum]
Function: homology modeling and computational analysis of Penicillium oxalicum strain KCTC6440 PhyA, comparison to the structure of phytase PhyA from Penicillium oxalicum strain PJ3 [Penicillium oxalicum]
Localisation: extracellular [Penicillium oxalicum]
Subunits: x * 65000, SDS-PAGE [Penicillium oxalicum]
pH optimum: 5.5 [Penicillium oxalicum]
pH range: 3-7 (activity range, profile overview. Over 70% of maximal activity at pH 4.5-6.5) [Penicillium oxalicum]
Temperature optimum: 55 °C [Penicillium oxalicum]
Temperature range: 25-70 °C (activity range, profile overview) [Penicillium oxalicum]
pH stability: 4.5-6.5 (purified enzyme, stable at) [Penicillium oxalicum]
Cloning: gene phyA, DNA and amino acid sequence determination and analysis, sequence comparisons [Penicillium oxalicum]
Purification: native extracellular enzyme from culture medium 486.41fold by ammonium sulfate fractionation, cation and anion exchange chromatography, and dialysis [Penicillium oxalicum]
Names used: cf. EC 3.1.3.26 [Penicillium oxalicum]; PhyA [Penicillium oxalicum]

Graminho, E.R.; Takaya, N.; Nakamura, A.; Hoshino, T. Purification, biochemical characterization, and genetic cloning of the phytase produced by Burkholderia sp. strain a13 (2015), J. Gen. Appl. Microbiol., 61, 15-23 .
Organisms: Burkholderia sp. a13(2014), Burkholderia sp. a13(2014) JCM 30421
Protein: A0A0E3VIU5 (isolated from Lake Kasumigaura, Japan) [Burkholderia sp. a13(2014), Burkholderia sp. a13(2014) JCM 30421]
Natural substrates and products: myo-inositol hexakisphosphate + H2O -> 1D-myo-inositol pentakisphosphate + phosphate (phosphate cleavage position is not determined, cf. EC 3.1.3.8 and 3.1.3.26) [Burkholderia sp. a13(2014), Burkholderia sp. a13(2014) JCM 30421]
Substrates and products: the enzyme shows broad substrate specificity, but the highest activity is observed with phytic acid. Other substrates are 4-nitrophenyl phosphate, ATP, glucose-6-phosphate, and glycerol-3-phosphate. Phosphate detection by ammonium heptamolybdate reagent [Burkholderia sp. a13(2014), Burkholderia sp. a13(2014) JCM 30421]
Metals and ions: Ca2+ (about 10% activation at 1 mM) [Burkholderia sp. a13(2014)]; K+ (slight activation at 1 mM) [Burkholderia sp. a13(2014)]; Li+ (slight activation at 1 mM) [Burkholderia sp. a13(2014)]; Mn2+ (slight activation at 1 mM) [Burkholderia sp. a13(2014)]; poor effect by Mg2+ and Sr2+ at 1 mM [Burkholderia sp. a13(2014)]
Activators (+): 2-mercaptoethanol [Burkholderia sp. a13(2014)]; dithiothreitol [Burkholderia sp. a13(2014)]; EDTA [Burkholderia sp. a13(2014)]; EGTA [Burkholderia sp. a13(2014)]; no effect by PMSF at 1 mM [Burkholderia sp. a13(2014)]
Inhibitors (-): Al3+ (34% inhibition at 1 mM) [Burkholderia sp. a13(2014)]; Co2+ (4.5% inhibition at 1 mM) [Burkholderia sp. a13(2014)]; Cu2+ (almost complete inhibition at 1 mM) [Burkholderia sp. a13(2014)]; Fe2+ (62% inhibition at 1 mM) [Burkholderia sp. a13(2014)]; Fe3+ (67.5% inhibition at 1 mM) [Burkholderia sp. a13(2014)]; Hg2+ (almost complete inhibition at 1 mM) [Burkholderia sp. a13(2014)]; iodoacetic acid (70% inhibition at 1 mM) [Burkholderia sp. a13(2014)]; no effect by PMSF at 1 mM [Burkholderia sp. a13(2014)]; Ni2+ (17% inhibition at 1 mM) [Burkholderia sp. a13(2014)]; Pb2+ (70% inhibition at 1 mM) [Burkholderia sp. a13(2014)]; Zn2+ (almost complete inhibition at 1 mM) [Burkholderia sp. a13(2014)]
KM: 0.42 mM for myo-inositol hexakisphosphate (pH 4.5, 50°C) [Burkholderia sp. a13(2014)]
kcat: 236.2 s-1 for myo-inositol hexakisphosphate (pH 4.5, 50°C) [Burkholderia sp. a13(2014)]
kcat/KM: 562.4 mM-1 s-1 for myo-inositol hexakisphosphate (pH 4.5, 50°C) [Burkholderia sp. a13(2014)]
Specific activity: 174.1 µmol/min/mg (purified enzyme, pH 4.5, 50°C) [Burkholderia sp. a13(2014)]
Function: evolution (the enzyme sequence contains histidine acid phosphatase (HAP) motifs (RHGXRXP and HD), indicating the classification of this enzyme in the HAP phytase family) [Burkholderia sp. a13(2014)]; requirement of a thiol group for the activity [Burkholderia sp. a13(2014)]; physiological function (phytases are a special class of phosphatases that sequentially hydrolyse phytic acid to less-phosphorylated myo-inositol which release inorganic phosphates. This class of enzyme is widely distributed in nature and has been isolated from several sources, including plants, animals, and microorganisms) [Burkholderia sp. a13(2014)]
Expression: down-regulated (phytase production by strain a13 is repressed by the addition of glucose) [Burkholderia sp. a13(2014)]; up-regulated (phytase production by strain a13 is induced by the presence of phytic acid) [Burkholderia sp. a13(2014)]
Source tissue: enrichment cultivation using minimum medium containing phytic acid as the sole phosphorus source. Phytase production by strain a13 is induced by the presence of phytic acid and repressed by the addition of glucose [Burkholderia sp. a13(2014)]
Subunits: monomer (1 * 43000, SDS-PAGE, 1 * 46000, about, sequence calculation) [Burkholderia sp. a13(2014)]
Molecular weight: 44000 Da (gel filtration) [Burkholderia sp. a13(2014)]
pH optimum: 4.5 [Burkholderia sp. a13(2014)]
pH range: 3-6.5 (activity range, profile overview) [Burkholderia sp. a13(2014)]
Temperature optimum: 45-55 °C [Burkholderia sp. a13(2014)]
Temperature range: 20-60 °C (activity range, profile overview) [Burkholderia sp. a13(2014)]
Cloning: gene phyA, DNA and amino acid sequence determination and analysis, sequence comparisons, recombinant expression in Escherichia coli [Burkholderia sp. a13(2014)]
Names used: cf. EC 3.1.3.26 [Burkholderia sp. a13(2014)]; PhyA [Burkholderia sp. a13(2014)]; phytase [Burkholderia sp. a13(2014)]

Joshi, S.; Satyanarayana, T. Bioprocess for efficient production of recombinant Pichia anomala phytase and its applicability in dephytinizing chick feed and whole wheat flat Indian breads (2015), J. Ind. Microbiol. Biotechnol., 42, 1389-1400 .
Organisms: Wickerhamomyces anomalus
Protein: D3HIF3 (i.e. Wickerhamomyces anomalus or Hansenula anomala)
Natural substrates and products: myo-inositol hexakisphosphate + H2O -> 1D-myo-inositol 1,2,4,5,6-pentakisphosphate + phosphate
Cloning: gene pphy, determination of gene copy number by quantitative real-time PCR, constitutive secretory expression of PPHY under glyceraldehyde phosphate dehydrogenase (GAP) promoter in Pichia pastoris, method optimization and evaluation, 44fold increased enzyme production
Application: nutrition (the enzyme is useful to reduced phytate in tandoori and naan dough for flat Indian bread, The enzymatic reduction of phytic acid will lead to the retention of the nutrients, and thus, result in a significant improvement in mineral absorption. The addition of rPPHY resulted in 67.5% and 23.2 % reduction in phytic acid content in tandoori and naan, respectively. The texture of the test breads remains as good as the control breads)
Names used: phytase; PPHY

Tan, H.; Wu, X.; Xie, L.; Huang, Z.; Gan, B.; Peng, W. Cloning, overexpression, and characterization of a metagenome-derived phytase with optimal activity at low pH (2015), J. Microbiol. Biotechnol., 25, 930-935 .
Organisms: uncultured bacterium
Protein: metagenome-derived phytase, metagenome derived from subsurface groundwater
Natural substrates and products: myo-inositol hexakisphosphate + H2O -> 1D-myo-inositol pentakisphosphate + phosphate (phosphate cleavage position is not determined, cf. EC 3.1.3.8 and 3.1.3.26)
Substrates and products: lower activity with 4-nitrophenyl phosphate, no or poor activity with AMP, ADP, ATP, GTP, NADP+, glucose 1-phosphate, and glucose 6-phosphate
Inhibitors (-): Al3+ (93% inhibition at 1 mM, complete inhibition at 10 mM); Ca2+ (activates at 1-5 mM by up to 20%, inhibits at 10-50 mM); Co2+ (16% inhibition at 5 mM, 49% at 10 mM); Cu2+ (43% inhibition at 5 mM); Fe2+ (64% inhibition at 5 mM); Mg2+ (40% inhibition at 5 mM); Mn2+ (activates at 1 mM by 15%, inhibits 16% at 5 mM, 49% at 10 mM, and 85% at 50 mM); Ni2+ (23% inhibition at 1 mM, 39% inhibition at 10 mM); Zn2+ (activates at 1 mM by 13%, inhibits 93% at 10 mM)
KM: 0.51 mM for myo-inositol hexakisphosphate (pH 2.0, 37°C, recombinant enzyme)
Specific activity: 298 µmol/min/mg (purified recombinant enzyme, pH 2.0, 37°C)
Function: evolution (the enzyme belongs to the histidine acid phosphatase (HAP) family); the phytase seems to possess improved adaptability to the low pH condition caused by the gastric acid in livestock and poultry stomachs
Localisation: extracellular (the phytase might be a secreted enzyme located in the extracellular or periplasmic space of the host, residues 1-25 from the N-terminus are predicted to be a putative signal peptide of this phytase)
Subunits: monomer (1 * 42000, recombinant His-tagged enzyme, SDS-PAGE)
Molecular weight: 42000 Da (about, gel filtration, recombinant His-tagged enzyme)
pH optimum: 2
pH range: 1-4.5 (activity range, profile overview)
Temperature optimum: 45 °C
Temperature range: 30-70 °C (activity range, profile overview)
Thermal stability: 60 °C (purified recombinant enzyme, pH 2.0, after 30 min inactivation, loss of 50% activity after 15 min); 80 °C (purified recombinant enzyme, pH 2.0, after 25 min inactivation, loss of 50% activity after 7 min); 100 °C (purified recombinant enzyme, pH 2.0, after 20 min inactivation, loss of 50% activity after 4 min)
Cloning: gene appA_Gw, DNA and amino acid sequence determination and analysis, cloning from metagenome, recombinant overexpression of His-tagged enzyme in Escherichia coli strain BL21(DE3)
Purification: recombinant His-tagged enzyme from Escherichia coli strain BL21(DE3) by nickel affinity chromatography
Names used: appA_Gw; cf. EC 3.1.3.26

Tan, H.; Miao, R.; Liu, T.; Cao, X.; Wu, X.; Xie, L.; Huang, Z.; Peng, W.; Gan, B. Enhancing the thermal resistance of a novel acidobacteria-derived phytase by engineering of disulfide bridges (2016), J. Microbiol. Biotechnol., 26, 1717-1722 .
Organisms: uncultured bacterium
Protein: isolated from a soil metagenome
Natural substrates and products: myo-inositol hexakisphosphate + H2O -> 1D-myo-inositol pentakisphosphate + phosphate (phosphate cleavage position is not determined, cf. EC 3.1.3.8 and 3.1.3.26)
Metals and ions: K+ (slight activation); Mg2+ (slight activation); Na+ (slight activation)
Inhibitors (-): Al3+; Ca2+ (slight inhibition); Cu2+; Fe2+ (slight inhibition); Fe3+; Hg2+ (strong inhibition); Mn2+; Pb2+; Zn2+
KM: 0.382 mM for myo-inositol hexakisphosphate (recombinant wild-type enzyme, pH 2.5, 40°C); 0.405 mM for myo-inositol hexakisphosphate (recombinant mutant enzyme, pH 2.5, 40°C)
Specific activity: 1792 µmol/min/mg (purified recombinant enzyme, pH 2.5, 37°C); 1844 µmol/min/mg (purified recombinant enzyme, pH 2.5, 40°C)
Function: threedimensional structural model, overview
Variants: T101C/A229C/S307C/V352C/M364C/F398C (enhancing the thermal resistance of the acidobacteria-derived phytase by engineering of disulfide bridges, construction of engineered mutant rPhyA6DB by site-directed mutagenesis, overview)
Subunits: x * 45741, mass spectrometry; three-dimensional structural model, overview
pH optimum: 2.5 (recombinant enzyme)
pH range: 1-5 (activity range of wild-type and mutant enzyme, profile overview)
Temperature optimum: 40 °C (recombinant enzyme)
pH stability: 2.5 (purified recombinant His-tagged wild-type enzyme, 37°C, half-life is 2 h (for mutant rPhyA6DB 5.4 h)); 7 (purified recombinant His-tagged wild-type enzyme, at 60°C the half-life is 5.2 min (for mutant rPhyA6DB 14.5 min), at 80°C the half-life is 2.3 min (for mutant rPhyA6DB 7.0 min))
Thermal stability: 37 °C (purified recombinant His-tagged wild-type enzyme, pH 2.5, half-life is 2 h, and for mutant rPhyA6DB 5.4 h); 48 °C (melting temperature, recombinant His-tagged enzyme); 60 °C (purified recombinant His-tagged wild-type enzyme, pH 7.0, half-life is 5.2 min, and for mutant rPhyA6DB 14.5 min); 80 °C (purified recombinant His-tagged wild-type enzyme, pH 7.0, half-life is 2.3 min, and for mutant rPhyA6DB 7.0 min)
Cloning: DNA and amino acid sequence determination and analysis, sequence comparisons, recombinant overexpression of His-tagged enzyme in Escherichia coli strain BL21(DE3)
Purification: recombinant His-tagged enzyme from Escherichia coli strain BL21(DE3) by nickel affinity chromatography followed by two steps of gel filtration to 95% purity
Names used: HAP phytase; cf. EC 3.1.3.26; PhyA; phytase

Tan, H.; Tang, J.; Li, X.; Liu, T.; Miao, R.; Huang, Z.; Wang, Y.; Gan, B.; Peng, W. Biochemical characterization of a psychrophilic phytase from an artificially cultivable morel Morchella importuna (2017), J. Microbiol. Biotechnol., 27, 2180-2189 .
Organisms: Morchella importuna, Morchella importuna SCYDJ1A1
Protein: A0A2H4W727 [Morchella importuna, Morchella importuna SCYDJ1A1]
Natural substrates and products: myo-inositol hexakisphosphate + H2O -> 1D-myo-inositol 1,2,4,5,6-pentakisphosphate + phosphate [Morchella importuna, Morchella importuna SCYDJ1A1]
Substrates and products: the enzyme also shows moderate activity with 4-nitrophenyl phosphate, beta-glycerylphosphate, glucose 1-phosphate, fructose 1,6-bisphosphate, and glucose 6-phosphate, and low activity with AMP, ADP, and ATP. The enzyme cleaves phytate in soybean meal, rapeseed meal, and corn meal [Morchella importuna, Morchella importuna SCYDJ1A1]
Activators (+): no effect by EDTA and EGTA at up to 20 mM [Morchella importuna]
Inhibitors (-): Al3+ (slight inhibition) [Morchella importuna]; Ba2+ [Morchella importuna]; Cu2+ (slight inhibition) [Morchella importuna]; Fe2+ (slight inhibition) [Morchella importuna]; Fe3+ [Morchella importuna]; Hg2+ [Morchella importuna]; Mn2+ (slight inhibition) [Morchella importuna]; Pb2+ [Morchella importuna]; SDS (90% inhibition at 1%, complete inhibition at 10%, 10% inhibition at 0.1%) [Morchella importuna]; Urea (40% inhibition at 100 mM, complete inhibition at 5 M) [Morchella importuna]; Zn2+ (slight inhibition) [Morchella importuna]
Specific activity: 2384.6 µmol/min/mg (purified enzyme, pH 6.5, 25°C) [Morchella importuna]
Function: evolution (the enzyme belongs to the histidine acid phosphatase (HAP) family, it possesses typical conserved motifs of HAP phytases: RHGERFP in AA125-131 and HD in AA394-395) [Morchella importuna]
Localisation: extracellular (no signal peptide is identified) [Morchella importuna]
Source tissue: fruit body [Morchella importuna]
Subunits: monomer (1 * 61090, sequence calculation, 1 * 61089, mass spectrometry, 1 * 60000, SDS-PAGE) [Morchella importuna]
Molecular weight: 61089 Da (mass spectrometry) [Morchella importuna]
pH optimum: 6.5 [Morchella importuna]
pH range: 2-7.5 (activity range, profile overview. sharp drop in activity above pH 6.5) [Morchella importuna]
Temperature optimum: 25 °C [Morchella importuna]
Temperature range: 30 °C (over 85% of maximal activity at 15-25°C, maximal activity at 25°C, sharp drop inactivity at above 30°C, over 50% of maximal activity at 0-5°C) [Morchella importuna]
pH stability: 4 (purified enzyme, 25°C, about 50% activity remaining after about 50 min, inactivation after 180 min) [Morchella importuna]; 6.5 (purified enzyme, 25°C, 240 min, 40% activity remaining) [Morchella importuna]; 11 (purified enzyme, 25°C, about 50% activity remaining after about 50 min, inactivation after 180 min) [Morchella importuna]
Thermal stability: 25 °C (purified enzyme, pH 6.5, 180 min, 50% activity remaining) [Morchella importuna]; 45 °C (purified enzyme, pH 6.5, 50% activity remaining after 120 min, 20% after 180 min) [Morchella importuna]; 65 °C (purified enzyme, pH 6.5, 50% activity remaining after about 20 min, 10% after 60 min, inactivation after 120 min) [Morchella importuna]
Cloning: gene phyA, DNA and amino acid sequence determination and analysis, phylogenetic analysis, recombinant overexpression in Pichia pastoris strain GS115 [Morchella importuna]
Application: agriculture (since the enzyme degrades phytate in feed materials efficiently under low temperature and weak acidic conditions, which are common for aquacultural application, it might be a promising candidate as a feed additive enzyme) [Morchella importuna]
Names used: MiPhyA [Morchella importuna]; PhyA [Morchella importuna]

Mootapally, C.; Nathani, N.; Patel, A.; Jakhesara, S.; Joshi, C. Mining of ruminant microbial phytase (RPHY1) from metagenomic data of Mehsani buffalo breed identification, gene cloning, and characterization (2016), J. Mol. Microbiol. Biotechnol., 26, 252-260 .
Organisms: Prevotella ruminicola
Protein: A0A125R6G8 (Bacteroides ruminicola, isolated from Mehsani buffalo rumen)
Natural substrates and products: myo-inositol hexakisphosphate + H2O -> 1D-myo-inositol pentakisphosphate + phosphate (phosphate cleavage position is not determined, cf. EC 3.1.3.8 and 3.1.3.26)
Activators (+): EDTA (strong activation)
Inhibitors (-): Ca2+ (slight inhibition); K+ (strong inhibition); Mg2+ (strong inhibition); Mn2+ (slight inhibition); Na+ (slight inhibition); SDS
KM: Michaelis-Menten kinetics; 0.757 mM for myo-inositol hexakisphosphate (pH 5.0, 55°C, recombinant His-tagged enzyme)
Specific activity: 1952 µmol/min/mg (purified recombinant His-tagged enzyme, pH 5.0, 55°C)
Function: the enzyme structure possesses a phosphate-binding pocket with residues R54, H55, R58, I61, R146, W272, H315, E316, and V317 involved in phosphate ligand binding
Subunits: x * 63000, recombinant His-tagged enzyme, SDS-PAGE, x * 47750, sequence calculation
pH optimum: 5 (recombinant His-tagged enzyme)
pH range: 1-10 (activity range, profile overview)
Temperature optimum: 55 °C (recombinant His-tagged enzyme)
Temperature range: 25-70 °C (activity range, profile overview)
pI: 7.15 (sequence calculation)
pH stability: 1-7 (purified recombinant His-tagged enzyme, over 50% activity remaining)
Thermal stability: 15 °C (purified recombinant His-tagged enzyme, over 50% activity remaining)
Cloning: DNA and amino acid sequence determination and analysis, sequence comparisons, recombinant expression of His-tagged enzyme in Escherichia coli strain BL21(DE3)
Purification: recombinant His-tagged enzyme from Escherichia coli strain BL21(DE3) by nickel affinity chromatography
Renaturation: purified and acetone-precipitated protein is obtained using denaturing and refolding on a nickel affinity chromatography column
Application: agriculture (the RPHY1 gene mined from rumen proves its promising candidature as a feed supplement enzyme in animal farming)
Names used: cf. EC 3.1.3.26; myo-inositol hexakisphosphate hydrolase; phytase; RPHY1; ruminant microbial phytase

Ranjan, B.; Satyanarayana, T. Recombinant HAP phytase of the thermophilic mold Sporotrichum thermophile expression of the codon-optimized phytase gene in Pichia pastoris and applications (2016), Mol. Biotechnol., 58, 137-147 .
Organisms: Thermothelomyces heterothallicus
Protein: V5M269 (i.e. Sporotrichum thermophile or Myceliophthora thermophila)
Natural substrates and products: myo-inositol hexakisphosphate + H2O -> 1D-myo-inositol 1,2,4,5,6-pentakisphosphate + phosphate
Substrates and products: enzyme rSt-Phy also shows haloperoxidase activity with KBr, metavanadate, and H2O2, only histidine acid phosphatases with the active site sequence RHGXRXP can function as haloperoxidase, overview; myo-inositol hexakisphosphate + H2O -> 1D-myo-inositol 1,2,4,5,6-pentakisphosphate + phosphate (substrate is calcium phytate)
Metals and ions: Ba2+ (activates); Mg2+ (activates); poor effect by Ca2+ at 1-5 mM
Activators (+): butanol (slightly stimulates the phytase activity); hexane (slightly stimulates the phytase activity); isoamyl alcohol (slightly stimulates the phytase activity); the chelating agent EDTA has no discernible effect on the activity of rSt-Phy
Inhibitors (-): 2,3-Butanedione; Al3+ (23% inhibition at 5 mM); Co2+ (10% inhibition at 5 mM); Cu2+ (18% inhibition at 5 mM); Fe2+ (12% inhibition at 5 mM); Fe3+ (18% inhibition at 5 mM); guanidinium hydrochloride; Mn2+ (12% inhibition at 5 mM); the enzyme is resistant to both pepsin and trypsin. The chelating agent EDTA has no discernible effect on the activity of rSt-Phy; Na+ (8% inhibition at 5 mM); potassium iodide; Urea; Woodward's reagent K; Zn2+ (61% inhibition at 5 mM)
KM: kinetics and thermodynamics, overview; 0.147 mM for myo-inositol hexakisphosphate (calcium phytate, pH 5.0, 60°C)
kcat: 1300 s-1 for myo-inositol hexakisphosphate (calcium phytate, pH 5.0, 60°C)
kcat/KM: 8843.5 mM-1 s-1 for myo-inositol hexakisphosphate (calcium phytate, pH 5.0, 60°C)
Specific activity: 0.0524 µmol/min/mg (purified native enzyme, pH 5.0, 60°C); 46 µmol/min/mg (purified recombinant enzyme, pH 5.0, 60°C)
Localisation: extracellular (the enzyme is secreted)
Source tissue: the thermophilic mold Sporotrichum thermophile produces very low titers of phytase extracellularly in both solid state and submerged fermentations
Post-translational modification: glycoprotein (the enzyme is N-glycosylated, but also contains three potential O-glycosylation sites at positions 181, 185, and 268, it may be possible that the enzyme has one or more O-glycosylation. Deglycosylation using 10.0 U of endoglycosidase Hf (EndoHf) for 3 h at 37°C)
Subunits: x * 70000, recombinant enzyme, SDS-PAGE, x * 90000, native enzyme, SDS-PAGE
pH optimum: 5 (native and recombinant enzyme)
pH range: 2-7.5 (activity range, profile overview)
Temperature optimum: 60 °C (native and recombinant enzyme)
Temperature range: 30-75 °C (activity range, profile overview)
Thermal stability: 60 °C (purified enzyme, pH 5.0, half-life of recombinant enzyme is 6 h and of native enzyme 16 h); 80 °C (purified enzyme, pH 5.0, half-life of recombinant enzyme is 1 h and of native enzyme 1.5 h)
Cloning: gene phyA, DNA and amino acid sequence determination and analysis, recombinant expression of the codon-optimized phytase gene in Pichia pastoris strain X-33, quantitative real-time PCR for gene copy number determination
Purification: recombinant enzyme from Pichia pastoris strain X-33 by ultrafiltration, anion exchange chromatography, dialysis, and gel filtration
Application: agriculture (enzyme rSt-Phy is useful in the dephytinization of broiler feeds efficiently in simulated gut conditions of chick leading to the liberation of soluble inorganic phosphate with concomitant mitigation in anti-nutrient effects of phytates)
Names used: HAP phytase; cf. EC 1.11.1.18; St-Phy

Demir, Y.; Dikbas, N.; Beydemir, S. Purification and biochemical characterization of phytase enzyme from Lactobacillus coryniformis (MH121153) (2018), Mol. Biotechnol., 60, 783-790 .
Organisms: Loigolactobacillus coryniformis, Loigolactobacillus coryniformis MH121153
Protein: isolated from Lor cheese samples [Loigolactobacillus coryniformis, Loigolactobacillus coryniformis MH121153]
Natural substrates and products: myo-inositol hexakisphosphate + H2O -> 1D-myo-inositol pentakisphosphate + phosphate (phosphate cleavage position is not determined, cf. EC 3.1.3.8 and 3.1.3.26) [Loigolactobacillus coryniformis, Loigolactobacillus coryniformis MH121153]
Substrates and products: the enzyme is also active with glucose 6-phosphate, but not with NADP+, ATP, and diphosphate [Loigolactobacillus coryniformis, Loigolactobacillus coryniformis MH121153]; myo-inositol hexakisphosphate + H2O -> 1D-myo-inositol pentakisphosphate + phosphate (phosphate cleavage position is not determined, cf. EC 3.1.3.8 and 3.1.3.26, preferred substrate is sodium phytate) [Loigolactobacillus coryniformis]
Metals and ions: Cu2+ (slight activation at 5 mM) [Loigolactobacillus coryniformis]; Ca2+, Ag+, Mg2+, Co2+, Zn2+, and Ni2+ have poor effects at 1-5 mM [Loigolactobacillus coryniformis]
Inhibitors (-): Pb2+ (slight inhibition at 5 mM) [Loigolactobacillus coryniformis]
KM: 0.32 mM for myo-inositol hexakisphosphate (sodium phytate, pH 5.0, 60°C) [Loigolactobacillus coryniformis]
Specific activity: 202.25 µmol/min/mg (purified native enzyme, pH 5.0, 60°C) [Loigolactobacillus coryniformis]
Function: evolution (the enzyme belongs to the histidine acid phosphatase (HAP) family) [Loigolactobacillus coryniformis]
Subunits: x * 43250, SDS_PAGE [Loigolactobacillus coryniformis]
pH optimum: 5 [Loigolactobacillus coryniformis]
Temperature optimum: 60 °C [Loigolactobacillus coryniformis]
pH stability: 2-12 (purified native enzyme, over 65% activity remains after 96 h) [Loigolactobacillus coryniformis]
Thermal stability: 10-80 °C (purified native enzyme, over 70% activity remains after 180 h) [Loigolactobacillus coryniformis]
Purification: native enzyme 9.53fold by ammonium sulfate fractionation, anion exchange chromatography, and gel filtration [Loigolactobacillus coryniformis]
Names used: cf. EC 3.1.3.26 [Loigolactobacillus coryniformis]; phytase [Loigolactobacillus coryniformis]